Organism: Bacillus thuringiensis subsp. konkukian (strain 97-27)

Sub-pathway: malonyl-CoA from acetyl-CoA
Step 1 of 1: Acetyl-coenzyme A carboxylase carboxyl transferase subunit alpha, gene accA (BT9727_4329), UniProt Q6HCT2, EC 2.1.3.15
  N(6)-carboxybiotinyl-L-lysyl-[protein] + acetyl-CoA = N(6)-biotinyl-L-lysyl-[protein] + malonyl-CoA [RHEA:54728]
  Location: Cytoplasm
  Evidence for the pathway: by sequence model
Step 1 of 1: Acetyl-coenzyme A carboxylase carboxyl transferase subunit beta, gene accD (BT9727_4330), UniProt Q6HCT1, EC 2.1.3.15
  N(6)-carboxybiotinyl-L-lysyl-[protein] + acetyl-CoA = N(6)-biotinyl-L-lysyl-[protein] + malonyl-CoA [RHEA:54728]
  Cofactors: Zn(2+)
  Location: Cytoplasm
  Function: Component of the acetyl coenzyme A carboxylase (ACC) complex. Biotin carboxylase (BC) catalyzes the carboxylation of biotin on its carrier protein (BCCP) and then the CO(2) group is transferred by the transcarboxylase to acetyl-CoA to form malonyl-CoA.
  Evidence for the pathway: by sequence model

Pathway: malonyl-CoA biosynthesis (lipid metabolism) in Bacillus thuringiensis subsp. konkukian (strain 97-27).
